# Inositol-3-phosphate synthase 1 (gene ISYNA1, UniProt Q2NL29, BMDBP01026)

Organism: Bos taurus
Type: enzyme
EC: 5.5.1.4
General function: Lipid transport and metabolism
Specific function: Key enzyme in myo-inositol biosynthesis pathway that catalyzes the conversion of glucose 6-phosphate to 1-myo-inositol 1-phosphate in a NAD-dependent manner. Rate-limiting enzyme in the synthesis of all inositol-containing compounds (By similarity).

## Reactions
Glucose 6-phosphate => Myo-inositol 1-phosphate

## Associated metabolites
NAD; Glucose 6-phosphate

## Pathways
Inositol Metabolism (SMP0087242); Inositol Phosphate Metabolism (SMP0087256); Myo-inositol biosynthesis; Myo-inositol from D-glucose 6-phosphate: step 1/2; Polyol metabolism